MNXR149722: R06991

Reaction: 34a-Deoxy-rifamycin W (MNXM730966) = Rifamycin W (MNXM734367)
Not balanced or not checked.
Compounds:
- 34a-Deoxy-rifamycin W (MNXM730966; chebi:34349), C35H45NO10, charge 0, SMILES CC1=C(O)C2=C3C(=O)C=C(NC(=O)/C(C)=C\C=C\[C@H](C)[C@H](O)[C@@H](C)[C@@H](O)[C@@H](C)[C@H](O)[C@H](C)[C@@H](O)[C@@H](C)/C=C(\C)C2=O)C(=O)C3=C1O
- Rifamycin W (MNXM734367; chebi:32099), C35H45NO11, charge 0, SMILES CC1=C(O)C2=C3C(=O)C=C(NC(=O)/C(C)=C\C=C\[C@H](C)[C@H](O)[C@@H](C)[C@@H](O)[C@@H](C)[C@H](O)[C@H](C)[C@@H](O)[C@@H](CO)/C=C(\C)C2=O)C(=O)C3=C1O

The same reaction in each source database:
- KEGG R06991: 34a-Deoxy-rifamycin W <=> Rifamycin W
- ModelSEED rxn04798 (R06991): 34a-Deoxy-rifamycin W = Rifamycin W
- ModelSEED rxn25700 (RXN-9606.c): 34alpha-deoxy-rifamycin W = Rifamycin W
